MNXR153302: CDP-diacylglycerol synthetase (n-C14:0)

Reaction: CTP + dimyristoyl phosphatidic acid = diphosphate + H(+) + CDP-1,2-ditetradecanoylglycerol
Mass and charge balanced.
Compounds:
- CTP (MNXM1103718; chebi:37563), C9H12N3O14P3, charge -4, SMILES NC1=NC(=O)N([C@@H]2O[C@H](COP(=O)([O-])OP(=O)([O-])OP(=O)([O-])[O-])[C@@H](O)[C@H]2O)C=C1
- dimyristoyl phosphatidic acid (MNXM737414; chebi:62085), C31H61O8P, charge 0, SMILES CCCCCCCCCCCCCC(=O)OCC(COP(=O)(O)O)OC(=O)CCCCCCCCCCCCC
- diphosphate (MNXM11; chebi:33019), HO7P2, charge -3, SMILES [H]OP(=O)([O-])OP(=O)([O-])[O-]
- H(+) (MNXM1; mnx:PROTON), H, charge 1, SMILES [H+]
- CDP-1,2-ditetradecanoylglycerol (MNXM736328; biggM:cdpdtdecg), C40H71N3O15P2, charge -2, SMILES CCCCCCCCCCCCCC(=O)OCC(COP(=O)([O-])OP(=O)([O-])OCC1OC(N2C=CC(N)=NC2=O)C(O)C1O)OC(=O)CCCCCCCCCCCCC
EC numbers: 2.7.7.41 (phosphatidate cytidylyltransferase)

The same reaction in each source database:
- BiGG DASYN140 (CDP-diacylglycerol synthetase (n-C14:0)): CDP-1,2-ditetradecanoylglycerol + Diphosphate = CTP C9H12N3O14P3 + H+ + 1,2-ditetradecanoyl-sn-glycerol 3-phosphate
- VMH DASYN140: h + 1,2-ditetradecanoyl-sn-glycerol 3-phosphate + CTP => Diphosphate + CDP-1,2-ditetradecanoylglycerol
